Koduru2022 - Lactobacillus plantarum ATCC8014 (BioModels MODEL2210190006): Arginine and Proline Metabolism
Organism: Lactiplantibacillus plantarum
1 reaction and 2 genes.

- N2-Acetyl-L-ornithine + H2O => Acetate + L-Ornithine in the cytoplasm. acetylornithine deacetylase (EC 3.5.1.14, 3.5.1.16), encoded by COBRAProtein654 or COBRAProtein815.